Regulon: LexA2 regulon
Organism: Pseudomonas entomophila L48
Source: RegPrecise 3
Regulator type: Transcription factor
Regulation mode: repressor
Size: 4 genes in 1 operons
Method: comparative genomics reconstruction; positions are relative to the first gene's start codon
Biological process: SOS response
Effector: DNA damage
Regulator family: LexA
Regulator locus tag: PSEEN2412
Regulog: LexA2 - Pseudomonadaceae

Regulated operons:
- lexA2-imuA-imuB-dnaE2. Site: GAGTACAAATGTACTC at -17 (score 6.8). Genes: lexA2 (PSEEN2412): SOS-response repressor and protease LexA (EC 3.4.21.88); imuA (PSEEN2413): RecA/RadA recombinase; imuB (PSEEN2414): DNA polymerase-like protein PA0670; dnaE2 (PSEEN2415): DNA polymerase III alpha subunit (EC 2.7.7.7).
